IMP biosynthesis via de novo pathway in Magnetococcus marinus (strain ATCC BAA-1437 / JCM 17883 / MC-1)

Class: Purine metabolism

Sub-pathway: 5-amino-1-(5-phospho-D-ribosyl)imidazole from N(2)-formyl-N(1)-(5-phospho-D-ribosyl)glycinamide
Step 2 of 2: Phosphoribosylformylglycinamidine cyclo-ligase, gene purM (Mmc1_2316), UniProt A0LA23, EC 6.3.3.1
  2-formamido-N(1)-(5-O-phospho-beta-D-ribosyl)acetamidine + ATP = 5-amino-1-(5-phospho-beta-D-ribosyl)imidazole + ADP + phosphate + H(+) [RHEA:23032]
  Location: Cytoplasm
  Evidence for the pathway: by sequence model

Sub-pathway: 5-amino-1-(5-phospho-D-ribosyl)imidazole-4-carboxamide from 5-amino-1-(5-phospho-D-ribosyl)imidazole-4-carboxylate
Step 1 of 2: Phosphoribosylaminoimidazole-succinocarboxamide synthase, gene purC (Mmc1_0497), UniProt A0L4X9, EC 6.3.2.6
  5-amino-1-(5-phospho-D-ribosyl)imidazole-4-carboxylate + L-aspartate + ATP = (2S)-2-[5-amino-1-(5-phospho-beta-D-ribosyl)imidazole-4-carboxamido]succinate + ADP + phosphate + 2 H(+) [RHEA:22628]
  Evidence for the pathway: by sequence model

Sub-pathway: 5-formamido-1-(5-phospho-D-ribosyl)imidazole-4-carboxamide from 5-amino-1-(5-phospho-D-ribosyl)imidazole-4-carboxamide (10-formyl THF route)
Step 1 of 1: Bifunctional purine biosynthesis protein PurH, gene purH (Mmc1_3468), UniProt A0LDB0, EC 2.1.2.3, 3.5.4.10
  (6R)-10-formyltetrahydrofolate + 5-amino-1-(5-phospho-beta-D-ribosyl)imidazole-4-carboxamide = 5-formamido-1-(5-phospho-D-ribosyl)imidazole-4-carboxamide + (6S)-5,6,7,8-tetrahydrofolate [RHEA:22192]
  IMP + H2O = 5-formamido-1-(5-phospho-D-ribosyl)imidazole-4-carboxamide [RHEA:18445]
  Evidence for the pathway: by sequence model

Sub-pathway: IMP from 5-formamido-1-(5-phospho-D-ribosyl)imidazole-4-carboxamide
Step 1 of 1: Bifunctional purine biosynthesis protein PurH, gene purH (Mmc1_3468), UniProt A0LDB0, EC 2.1.2.3, 3.5.4.10
  (6R)-10-formyltetrahydrofolate + 5-amino-1-(5-phospho-beta-D-ribosyl)imidazole-4-carboxamide = 5-formamido-1-(5-phospho-D-ribosyl)imidazole-4-carboxamide + (6S)-5,6,7,8-tetrahydrofolate [RHEA:22192]
  IMP + H2O = 5-formamido-1-(5-phospho-D-ribosyl)imidazole-4-carboxamide [RHEA:18445]
  Evidence for the pathway: by sequence model
